heme lysinate
Sus scrofa, Comparative Toxicogenomics Database, MeSH C106087

Interactions in context:
- [chromium mesoporphyrin results in decreased activity of HMOX1 protein] which results in decreased susceptibility to heme lysinate (PMID 16751286)
